RHEA:18077: NAD(+)--dinitrogen-reductase ADP-D-ribosyltransferase

Enzyme classification: EC 2.4.2.37, NAD(+)--dinitrogen-reductase ADP-D-ribosyltransferase
Equation: L-arginyl-[dinitrogen reductase] + NAD(+) = N(omega)-alpha-(ADP-D-ribosyl)-L-arginyl-[dinitrogen reductase] + nicotinamide + H(+)
Left side:
- L-arginyl-[dinitrogen reductase]: GENERIC:10789; reactive part L-arginine residue (CHEBI:29965)
- NAD(+) [NAD(1−)]: CHEBI:57540; formula C21H26N7O14P2, charge -1; SMILES NC(=O)c1ccc[n+]([C@@H]2O[C@H](COP(=O)([O-])OP(=O)([O-])OC[C@H]3O[C@@H](n4cnc5c(N)ncnc54)[C@H](O)[C@@H]3O)[C@@H](O)[C@H]2O)c1
Right side:
- N(omega)-alpha-(ADP-D-ribosyl)-L-arginyl-[dinitrogen reductase]: GENERIC:10791; reactive part N(omega)-(ADP-alpha-D-ribosyl)-L-arginine residue (CHEBI:83960)
- nicotinamide: CHEBI:17154; formula C6H6N2O, charge 0; SMILES NC(=O)c1cccnc1
- H(+) [hydron]: CHEBI:15378; formula H, charge 1; SMILES [H+]
Reaction SMILES (left to right): *N[C@@H](CCCNC(N)=[NH2+])C(*)=O.NC(=O)C1=CC=C[N+]([C@@H]2O[C@H](COP(=O)([O-])OP(=O)([O-])OC[C@H]3O[C@@H](N4C=NC5=C4N=CN=C5N)[C@H](O)[C@@H]3O)[C@@H](O)[C@H]2O)=C1>>*N[C@@H](CCCNC(=[NH2+])N[C@H]1O[C@H](COP(=O)([O-])OP(=O)([O-])OC[C@H]2O[C@@H](N3C=NC4=C3N=CN=C4N)[C@H](O)[C@@H]2O)[C@@H](O)[C@H]1O)C(*)=O.NC(=O)C1=CC=CN=C1.[H+]
Status: approved, chemically balanced.
Gene Ontology function: GO:0030701 NAD+-dinitrogen-reductase ADP-D-ribosyltransferase activity
Cross-references: MetaCyc 2.4.2.37-RXN; KEGG R03447
Specific form of: L-arginyl-[protein] + NAD(+) = N(omega)-(ADP-D-ribosyl)-L-arginyl-[protein] + nicotinamide + H(+) (RHEA:19149)

Enzymes curated in Swiss-Prot (1 proteins, 1 organisms):
- Rhodospirillum rubrum: draT, NAD(+)--dinitrogen-reductase ADP-D-ribosyltransferase (P14299; experimental; PMID:3141411)

Literature: PMID:2506427, PMID:3141411, PMID:3090031, PMID:24934999
